Succinate dehydrogenase, inhibited leads to Superoxide generation, increased
Key event relationship 2866, AOP-Wiki
Upstream event: Succinate dehydrogenase, inhibited
Downstream event: Superoxide generation, increased

Part of:
- Succinate dehydrogenase inhibition leading to increased insulin resistance through reduction in circulating thyroxine (AOP 457)

Description:
Succinate dehydrogenase (SDH) is a 4 subunit mitochondrial enzyme that oxidises succinate to fumarate, with the corresponding reduction of FAD to FADH2. FADH2 is subsequently reoxidised by transfer of electrons to the mitochondrial electron transfer chain (ETC). SDH thus links the tricarboxylic acid (TCA) cycle to mitochondrial electron transfer. It is the only TCA cycle enzyme to be embedded in the mitochondrial inner membrane, as opposed to located free in the mitochondrial matrix, comprising complex II of the ETC. The mitochondrial ETC is the largest source of superoxide radicals in most mammalian cells, complex II being one source of those radicals.
Inhibition of mammalian complex II activity has been recorded for many chemicals, including fungicides, other environmental chemicals and pharmaceuticals, being associated with an increase in superoxide generation in some instances. Because of the size and complexity of complex II, with multipled potential binding sites for inhibitors, generation of superoxide radical is not, per se, a guaranteed outcome of inhibition of succinate oxidation. The site and nature of the enzyme-inhibitor interaction is potential determining factor.
This KER is concerned with the direct reversible or irreversible binding of inhibitory chemicals to complex II, leading to a reduction in the dehydrogenation of succinate, and the potential for consequent generation of mitochondrial superoxide radicals. Other effects, such as reduction in expression of complex II components, are not covered.

Evidence collection:
The following search was executed in Pubmed on 27/04/2023:
("complex II"[Title] and inhibit* and mitochond*) OR ("succinate dehydrogenase" AND inhibition)
generating 2341 hits. In order to reduce the hits to a more tractable set a further specification of "superoxide" was added to the second bracketed term
("complex II"[Title] and inhibit* and mitochond*) OR ("succinate dehydrogenase" AND inhibition AND superoxide)
generating 286 hits whose abstracts were reviewed for further reference to direct chemical inhibition of SDH or complex II activity. As the search term contains "superoxide", some hits from this search also included information about potential impact on superoxide generation. Several articles provided evidence for multiple interactions by a chemical that could also potentially give rise to increase in superoxide concentrations (e.g. interactions at both ETC complexes II and III). Such articles have not been cited as supporting evidence for this KER. In those articles that have been cited in support of this KER, the lack of evidence presented for additional interactions, other than SDH inhibition, that could potentially give rise to increased superoxide production does not rule out the possibility of such interactions being observed in the future.

Weight of evidence:
Evidence is provided in terms of (i) the biological plausibility of the KER, and (ii) empirical evidence that supports, quantitatively or qualitatively, the manifestation of the relationship in mammals in vivo, or in mammalian ex vivo or in vitro systems.

Biological plausibility:
- multiple inhibitors of SDH/mitochondrial complex II are known,
- interference with the mitochondrial ETC is widely known to result in generation of excess superoxide,
- complex II is known to be able to generate superoxide radical under certain conditions.
Consequently, inhibition of SDH/complex II is potentially liable to alter the production of superoxide radicals.

Empirical evidence:
Numerous instances of chemicals both inhibiting SDH/complex II and generating excess mitochondrial superoxide have been reported.
2-thenoyltrifluoroacetone (TTFA) and the anticancer agent lonidamine have been shown to inhibit succinate dehydrogenation to fumarate in a variety of cell lines (DB-1, HepG2, HCT116 and HeLa), and to inhibit the generation of fumarate and malate (into which fumarate is converted by the TCA cycle enzyme fumarase) in isolated mouse liver mitochondria. Both compounds additionally lead to an increase in reactive oxygen (ROS) species generation in DM-1 cells (Guo et al, 2016). Similarly, trans-4,5-dihydroxy-2-cyclopentene-1-one (DCHP), derived from heat-treated citrus pectin inhibits complex II, in HCT116 cells, and leads to an increase in ROS generation in mitochondria isolated from HCT-116 cells (Chen et al, 2021).

Quantitative understanding:
Succinate dehydrogenase is a large, multi-protein, multi-centre enzyme, with separate binding sites for succinate (which is oxidised to fumarate) and ubiquinone (which is reduced to ubiquinol) in the two part-reactions that together comprise the full reaction (succinate + ubiquinone -> fumarate + ubiquinol). Electrons can be released at different sites for the reduction of oxygen to superoxide, so the relationship between inhibition of two-electron succinate oxidation, inhibition of two-electron ubiquinone reduction, and stiumlation of one-electron reduction of oxygen to superoxide depends on the particular inhibition mechanism and characteristics of a specific inhibitor. Thus, 3-nitroproprionate (3-NPA), a structural analogue of succinate, inhibits the succinate oxidation step, but does not generate ROS (Guo et al, 2016), so there is a complete disconnect between inhibition of the enzyme and generation of superoxide for this compound.
For compounds that both inhibit the reaction, and generate superoxide, a quantitative linkage has to be defined in terms of:
- On the one hand the rate of superoxide generation, and
- On the either hand:
- The extent of inhibition of succinate oxidation, and/or
- The extent of inhibition of ubiquinone reduction.
These relationships may not be quantitatively equal.

Time scale:
Reversible or irreversible binding to, and inhibition of, succinate dehydrogenase potentially occurs within seconds or minutes of exposure in in vitro or in vivo systems. In the presence of continued inhibition, superoxide concentrations build up in respiring mitochondria or cells occurs over a period of minutes to hours. The consequent downstream increases in intracellular superoxide generation can have multiple impacts on affected cells, leading to inhibition of susceptible enzymes, changes in enzyme expression levels and apoptosis. These changes can occur within minutes to hours of exposure. Thus, separating the proximal manifestation of the KER - the production of superoxide - from the distal manifestation of consequent events - is limited to a period of seconds to minutes for practical interpretation, relatively free of the downstream consequences.
ROS generation in DB-1 cells has been observed during 4 h incubations with lonidamine and with TTFA (Guo et al, 2016).

Taxonomic applicability:
The simultaneous inibition of the reduction of succinate to fumarate, and the generation of ROS has been demonstrated in isolated mouse liver mitochondria (Guo et al, 2016)

References:
Chen, L. et al (2021) "Citrus-derived DHCP inhibits mitochondrial complex II to enhance TRAIL sensitivity via ROS-induced DR5 upregulation", Journal of Biological Chemistry, Vol 296, 100515
Guo, L. et al (2016) "Inhibition of Mitochondrial Complex II by the Anticancer Agent Lonidamine", Journal of Biological Chemistry, Vol 291, pp42-57.